EC 3.4.23.15: renin (BRENDA) (part 5 of 9)
Reaction: cleavage of Leu-/- bond in angiotensinogen to generate angiotensin I

IC50:
- 0.00000002 mM for (2R)-3-amino-N-cyclopropyl-2-[4-[2-(2,6-dichloro-4-methylphenoxy)ethoxy]benzyl]-N-[3-(2-methoxyethoxy)-5-(3-methoxypropyl)benzyl]propanamide (at pH 7.4 and 37°C); Homo sapiens [Chen 2010]
- 0.00000009 mM for 3-amino-N-[2-chloro-5-(3-hydroxypropyl)benzyl]-N-cyclopropyl-2-[4-[2-(2,6-dichloro-4-methylphenoxy)ethoxy]benzyl]propanamide (at pH 7.4 and 37°C); Homo sapiens [Chen 2010]
- 0.0000001 mM for (3R)-3-[(1S)-1-(3-chloro-2-fluorophenyl)-1-hydroxy-5-methoxypentyl]-N-[(2S)-1-cyclohexyl-3-(methylamino)propan-2-yl]piperidine-1-carboxamide (in 50 mM BES buffer, 150 mM NaCl, 0.25 mg/ml bovine serum albumin, pH 7.0, at 25°C); Homo sapiens [Tice 2009]
- 0.0000001 mM for PD 133,450 (temperature not specified in the publication, at pH 7.4); Homo sapiens [Israili 2010]
- 0.0000001 mM for SR 43845 (temperature not specified in the publication, at pH 7.4); Homo sapiens [Israili 2010]
- 0.00000011 mM for 3-amino-N-[2-chloro-5-(3-cyanopropyl)benzyl]-N-cyclopropyl-2-[4-[2-(2,6-dichloro-4-methylphenoxy)ethoxy]benzyl]propanamide (at pH 7.4 and 37°C); Homo sapiens [Chen 2010]
- 0.00000013 mM for (3R)-3-[(1S)-1-(3-bromophenyl)-1-hydroxy-5-methoxypentyl]-N-[(2S)-1-cyclohexyl-3-(methylamino)propan-2-yl]piperidine-1-carboxamide (in 50 mM BES buffer, 150 mM NaCl, 0.25 mg/ml bovine serum albumin, pH 7.0, at 25°C); Homo sapiens [Tice 2009]
- 0.00000014 mM for (3R)-N-[(2S)-1-cyclohexyl-3-(methylamino)propan-2-yl]-3-[(1S)-1-(2,3-difluorophenyl)-1-hydroxy-5-methoxypentyl]piperidine-1-carboxamide (in 50 mM BES buffer, 150 mM NaCl, 0.25 mg/ml bovine serum albumin, pH 7.0, at 25°C); Homo sapiens [Tice 2009]
- 0.00000019 mM for 3-amino-N-[2-chloro-5-(4-methoxybutyl)benzyl]-N-cyclopropyl-2-[4-[2-(2,6-dichloro-4-methylphenoxy)ethoxy]benzyl]propanamide (at pH 7.4 and 37°C); Homo sapiens [Chen 2010]
- 0.00000019 mM for 3-amino-N-[[5-chloro-2-(3-methoxypropyl)pyridin-4-yl]methyl]-N-cyclopropyl-2-[4-[2-(2,6-dichloro-4-methylphenoxy)ethoxy]benzyl]propanamide (at pH 7.4 and 37°C); Homo sapiens [Chen 2010]
- 0.0000002 mM for N-cyclopropyl-7-[4-[3-(2,6-dichloro-4-methylphenoxy)propyl]phenyl]-N-(2,3-dimethylbenzyl)-3,9-diazabicyclo[3.3.1]non-6-ene-6-carboxamide (in buffer); Homo sapiens [Bezencon 2009]
- 0.00000021 mM for 3-amino-N-[2-chloro-5-(4-methoxybutoxy)benzyl]-N-cyclopropyl-2-[4-[2-(2,6-dichloro-4-methylphenoxy)ethoxy]benzyl]propanamide (at pH 7.4 and 37°C); Homo sapiens [Chen 2010]
- 0.00000026 mM for 3-amino-N-[2-chloro-5-(6-methoxyhexyl)benzyl]-N-cyclopropyl-2-[4-[2-(2,6-dichloro-4-methylphenoxy)ethoxy]benzyl]propanamide (at pH 7.4 and 37°C); Homo sapiens [Chen 2010]
- 0.00000026 mM for 3-amino-N-cyclopropyl-N-[2,3-dichloro-5-(3-methoxypropyl)benzyl]-2-[4-[2-(2,6-dichloro-4-methylphenoxy)ethoxy]benzyl]propanamide (at pH 7.4 and 37°C); Homo sapiens [Chen 2010]
- 0.00000027 mM for 3-amino-N-[2-chloro-5-(2-cyanoethyl)benzyl]-N-cyclopropyl-2-[4-[2-(2,6-dichloro-4-methylphenoxy)ethoxy]benzyl]propanamide (at pH 7.4 and 37°C); Homo sapiens [Chen 2010]
- 0.0000003 mM for (2R,4S,5S,7S)-N-[2-(acetylamino)ethyl]-5-amino-4-hydroxy-7-[4-methoxy-3-(3-methoxypropoxy)benzyl]-2,8-dimethylnonanamide (pH 7.2, 37°C, purified enzyme); Homo sapiens [Goeschke 2007]
- 0.0000003 mM for 3-amino-N-[[5-chloro-2-(3-methoxypropyl)-1-oxidopyridin-4-yl]methyl]-N-cyclopropyl-2-[4-[2-(2,6-dichloro-4-methylphenoxy)ethoxy]benzyl]propanamide (at pH 7.4 and 37°C); Homo sapiens [Chen 2010]
- 0.0000003 mM for CGP-44099A (temperature not specified in the publication, at pH 7.4); Homo sapiens [Israili 2010]
- 0.00000035 mM for SQ 33800 (temperature not specified in the publication, at pH 7.4); Homo sapiens [Israili 2010]
- 0.0000004 mM for (1S)-7-[4-[3-(2-chloro-3,6-difluorophenoxy)propyl]phenyl]-N-cyclopropyl-N-(2,3-dichlorobenzyl)-3,9-diazabicyclo[3.3.1]non-6-ene-6-carboxamide (pH and temperature not specified in the publication); Homo sapiens [Remen 2009]
- 0.0000004 mM for (2R,4S,5S,7S)-5-amino-4-hydroxy-7-[4-methoxy-3-(3-methoxypropoxy)benzyl]-N-(3-methoxypropyl)-2,8-dimethylnonanamide (pH 7.2, 37°C, purified enzyme); Homo sapiens [Goeschke 2007]
- 0.0000004 mM for (2S,4S,5S,7S)-5-amino-N-[2,2-dimethyl-3-(methylamino)-3-oxopropyl]-4-hydroxy-7-[4-methoxy-3-(3-methoxypropoxy)benzyl]-2-(propan-2-yl)nonanamide (pH and temperature not specified in the publication); Homo sapiens [Politi 2009]
- 0.0000004 mM for 3-amino-N-cyclopropyl-N-(2,3-dichlorobenzyl)-2-[4-[2-(2,6-dichloro-4-methylphenoxy)ethoxy]benzyl]propanamide (at pH 7.4 and 37°C); Homo sapiens [Chen 2010]
- 0.0000004 mM for 7-[4-[3-(2-chloro-3,6-difluorophenoxy)propyl]phenyl]-N-cyclopropyl-N-(2,3-dichlorobenzyl)-3,9-diazabicyclo[3.3.1]non-6-ene-6-carboxamide (in buffer); Homo sapiens [Bezencon 2009]
- 0.0000004 mM for ditekren (temperature not specified in the publication, at pH 7.4); Homo sapiens [Israili 2010]
- 0.00000047 mM for (3R)-3-[(1S)-1-(3-chlorophenyl)-1-hydroxy-5-methoxypentyl]-N-[(2S)-1-cyclohexyl-3-(methylamino)propan-2-yl]piperidine-1-carboxamide (in 50 mM BES buffer, 150 mM NaCl, 0.25 mg/ml bovine serum albumin, pH 7.0, at 25°C); Homo sapiens [Tice 2009]
- 0.00000047 mM for YM-21095 (temperature not specified in the publication, at pH 7.4); Homo sapiens [Israili 2010]
- 0.00000049 mM for (1S)-7-[4-[3-(2-chloro-3,6-difluorophenoxy)propyl]phenyl]-N-cyclopropyl-N-(3-methoxy-2-methylbenzyl)-3-oxa-9-azabicyclo[3.3.1]non-6-ene-6-carboxamide (pH and temperature not specified in the publication); Homo sapiens [Remen 2009]
- 0.0000005 mM for aliskiren (in 50 mM BES, 150 mM NaCl, 0.25 mg/ml bovine serum albumin, pH 7.0, temperature not specified in the publication); Homo sapiens [Tice 2009]
- 0.0000005 mM for Ro 42-5892 (temperature not specified in the publication, at pH 7.4); Homo sapiens [Israili 2010]
- 0.00000055 mM for (5R)-3-[4-[3-(2-chloro-3,6-difluorophenoxy)propyl]phenyl]-N-cyclopropyl-N-(2,3-dichlorobenzyl)-8-azabicyclo[3.2.1]oct-2-ene-2-carboxamide (pH and temperature not specified in the publication); Homo sapiens [Remen 2009]
- 0.00000055 mM for 3-(5-amino-5-oxopentanoyl)-7-[4-[3-(2-bromo-5-fluorophenoxy)propyl]phenyl]-N-(2-chlorobenzyl)-N-cyclopropyl-3,9-diazabicyclo[3.3.1]non-6-ene-6-carboxamide (in buffer); Homo sapiens [Bezencon 2009]
- 0.00000058 mM for CI-992 (temperature not specified in the publication, at pH 7.4); Homo sapiens [Israili 2010]
- 0.0000006 mM for (2R,4S,5S,7S)-5-amino-7-[3-(benzyloxy)-4-methoxybenzyl]-N-butyl-4-hydroxy-2,8-dimethylnonanamide (pH 7.2, 37°C, purified enzyme); Homo sapiens [Goeschke 2007]
- 0.0000006 mM for (2S,4S,5S,7S)-5-amino-N-(3-amino-2,2-dimethyl-3-oxopropyl)-4-hydroxy-7-[4-methoxy-3-(3-methoxypropoxy)benzyl]-2-(propan-2-yl)nonanamide (pH and temperature not specified in the publication); Homo sapiens [Politi 2009]
- 0.0000006 mM for aliskiren; Canis lupus familiaris, Homo sapiens [Bukhtiyarov 2007, Staessen 2006]
- 0.0000006 mM for aliskiren (at pH 7.4, temperature not specified in the publication); Homo sapiens [Yamaguchi 2009]
- 0.0000006 mM for aliskiren (pH and temperature not specified in the publication); Homo sapiens [Danser 2010]
- 0.0000006 mM for aliskiren (temperature not specified in the publication, at pH 7.4); Homo sapiens [Israili 2010]
- 0.0000006 mM for FK906 (temperature not specified in the publication, at pH 7.4); Homo sapiens [Israili 2010]
- 0.0000006 mM for KR1-1314 (temperature not specified in the publication, at pH 7.4); Homo sapiens [Israili 2010]
- 0.00000068 mM for (1S)-7-[4-[3-(2-chloro-3,6-difluorophenoxy)propyl]phenyl]-N-cyclopropyl-N-(2,3-dichlorobenzyl)-3-oxa-9-azabicyclo[3.3.1]non-6-ene-6-carboxamide (pH and temperature not specified in the publication); Homo sapiens [Remen 2009]
- 0.0000007 mM for (2S,4S,5S,7S)-5-amino-N-(4-amino-4-oxobutyl)-4-hydroxy-7-[4-methoxy-3-(3-methoxypropoxy)benzyl]-2-(propan-2-yl)nonanamide (pH and temperature not specified in the publication); Homo sapiens [Politi 2009]
- 0.0000007 mM for CGP38560A; Homo sapiens [Staessen 2006]
- 0.0000007 mM for ES-8891 (temperature not specified in the publication, at pH 7.4); Homo sapiens [Israili 2010]
- 0.00000074 mM for (5R)-3-[4-[3-(2-chloro-3,6-difluorophenoxy)propyl]phenyl]-N-cyclopropyl-N-(3-methoxy-2-methylbenzyl)-8-azabicyclo[3.2.1]oct-2-ene-2-carboxamide (pH and temperature not specified in the publication); Homo sapiens [Remen 2009]
- 0.00000079 mM for 3-amino-2-[4-[3-(2-chloro-3,6-difluorophenoxy)propyl]benzyl]-N-cyclopropyl-N-(2,3-dichlorobenzyl)propanamide (at pH 7.4 and 37°C); Homo sapiens [Chen 2010]
- 0.0000008 mM for (2R,4S,5S,7S)-5-amino-4-hydroxy-N-(4-hydroxybutyl)-7-[4-methoxy-3-(3-methoxypropoxy)benzyl]-2,8-dimethylnonanamide (pH 7.2, 37°C, purified enzyme); Homo sapiens [Goeschke 2007]
- 0.0000008 mM for (2S,4S,5S,7S)-5-amino-4-hydroxy-7-[4-methoxy-3-(3-methoxypropoxy)benzyl]-N-[4-(methylamino)-4-oxobutyl]-2-(propan-2-yl)nonanamide (pH and temperature not specified in the publication); Homo sapiens [Politi 2009]
- 0.0000008 mM for remikiren; Homo sapiens [Staessen 2006]
- 0.0000009 mM for (2S,4S,5S,7S)-5-amino-N-(3-amino-2-methyl-3-oxopropyl)-4-hydroxy-7-[4-methoxy-3-(3-methoxypropoxy)benzyl]-2-(propan-2-yl)nonanamide (pH and temperature not specified in the publication); Homo sapiens [Politi 2009]
- 0.0000009 mM for (3R)-3-[(1S)-1-(3-chloro-5-fluorophenyl)-1-hydroxy-5-methoxypentyl]-N-[(2S)-1-cyclohexyl-3-(methylamino)propan-2-yl]piperidine-1-carboxamide (in 50 mM BES buffer, 150 mM NaCl, 0.25 mg/ml bovine serum albumin, pH 7.0, at 25°C); Homo sapiens [Tice 2009]
- 0.00000092 mM for (5R)-3-[4-[3-(2-chloro-3,6-difluorophenoxy)propyl]phenyl]-N-cyclopropyl-N-(3-methoxy-2-methylbenzyl)-9-azabicyclo[3.3.1]non-2-ene-2-carboxamide (pH and temperature not specified in the publication); Homo sapiens [Remen 2009]
- 0.000001 mM for (2R,4S,5S,7S)-5-amino-N-(3-cyanopropyl)-4-hydroxy-7-[4-methoxy-3-(3-methoxypropoxy)benzyl]-2,8-dimethylnonanamide (pH 7.2, 37°C, purified enzyme); Homo sapiens [Goeschke 2007]
- 0.000001 mM for (2R,4S,5S,7S)-5-amino-N-(4-amino-4-oxobutyl)-4-hydroxy-7-[4-methoxy-3-(3-methoxypropoxy)benzyl]-2,8-dimethylnonanamide (pH 7.2, 37°C, purified enzyme); Homo sapiens [Goeschke 2007]
- 0.000001 mM for (2R,4S,5S,7S)-5-amino-N-(4-amino-4-oxobutyl)-4-hydroxy-7-[4-methoxy-3-(3-methoxypropoxy)benzyl]-2-methylnonanamide (pH and temperature not specified in the publication); Homo sapiens [Politi 2009]
- 0.000001 mM for (2R,4S,5S,7S)-5-amino-N-butyl-4-hydroxy-7-[4-methoxy-3-(3-methoxypropoxy)benzyl]-2,8-dimethylnonanamide (at pH 7.4, temperature not specified in the publication); Homo sapiens [Yamaguchi 2009]
- 0.000001 mM for (2R,4S,5S,7S)-5-amino-N-butyl-4-hydroxy-7-[4-methoxy-3-(3-methoxypropoxy)benzyl]-2,8-dimethylnonanamide (pH 7.2, 37°C, purified enzyme); Homo sapiens [Goeschke 2007]
- 0.000001 mM for (2R,4S,5S,7S)-5-amino-N-butyl-4-hydroxy-7-[4-methoxy-3-(3-methoxypropoxy)benzyl]-2-methylnonanamide (pH and temperature not specified in the publication); Homo sapiens [Politi 2009]
- 0.000001 mM for (2S,4S,5S,7S)-5-amino-4-hydroxy-7-[4-methoxy-3-(3-methoxypropoxy)benzyl]-N-[2-methyl-3-(methylamino)-3-oxopropyl]-2-(propan-2-yl)nonanamide (pH and temperature not specified in the publication); Homo sapiens [Politi 2009]
- 0.000001 mM for CGP-29,287 (temperature not specified in the publication, at pH 7.4); Homo sapiens [Israili 2010]
- 0.000001 mM for H-77 (temperature not specified in the publication, at pH 7.4); Homo sapiens [Israili 2010]
- 0.000001 mM for methyl 4-([(2R,4S,5S,7S)-5-amino-4-hydroxy-7-[4-methoxy-3-(3-methoxypropoxy)benzyl]-2,8-dimethylnonanoyl]amino)butanoate (pH 7.2, 37°C, purified enzyme); Homo sapiens [Goeschke 2007]
- 0.000001 mM for N-[(2S,3S,5R)-2-amino-6-(butylamino)-3-hydroxy-5-methyl-6-oxohexyl]-4-methoxy-3-(4-methoxybutyl)-N-(propan-2-yl)benzamide (at pH 7.4, temperature not specified in the publication); Homo sapiens [Yamaguchi 2009]
- 0.000001 mM for N-[(2S,3S,5R)-2-amino-6-(butylamino)-3-hydroxy-5-methyl-6-oxohexyl]-4-methoxy-3-[(1E)-4-methoxybut-1-en-1-yl]-N-(propan-2-yl)benzamide (at pH 7.4, temperature not specified in the publication); Homo sapiens [Yamaguchi 2009]
- 0.000001 mM for N-[(2S,3S,5S)-2-amino-5-(butylcarbamoyl)-3-hydroxy-6-methylheptyl]-4-ethyl-3-(3-methoxypropoxy)-N-(propan-2-yl)benzamide (at pH 7.4, temperature not specified in the publication); Homo sapiens [Yamaguchi 2009]
- 0.0000011 mM for (5R)-3-[4-[3-(2-chloro-3,6-difluorophenoxy)propyl]phenyl]-N-cyclopropyl-N-(2,3-dichlorobenzyl)-9-azabicyclo[3.3.1]non-2-ene-2-carboxamide (pH and temperature not specified in the publication); Homo sapiens [Remen 2009]
- 0.0000011 mM for terlakiren (temperature not specified in the publication, at pH 7.4); Homo sapiens [Israili 2010]
- 0.0000011 mM for zankiren; Homo sapiens [Staessen 2006]
- 0.0000012 mM for 4-[4-[3-(2-chloro-3,6-difluorophenoxy)propyl]phenyl]-N-cyclopropyl-N-(2,3-dichlorobenzyl)-1,2,5,6-tetrahydropyridine-3-carboxamide (pH and temperature not specified in the publication); Homo sapiens [Remen 2009]
- 0.00000137 mM for (1S)-7-[4-[3-(2-chloro-3,6-difluorophenoxy)propyl]phenyl]-N-cyclopropyl-N-(3-methoxy-2-methylbenzyl)-3,9-diazabicyclo[3.3.1]non-6-ene-6-carboxamide (pH and temperature not specified in the publication); Homo sapiens [Remen 2009]
- 0.0000015 mM for 3-amino-N-[2-chloro-5-[3-(dimethylamino)propyl]benzyl]-N-cyclopropyl-2-[4-[2-(2,6-dichloro-4-methylphenoxy)ethoxy]benzyl]propanamide (at pH 7.4 and 37°C); Homo sapiens [Chen 2010]
- 0.0000019 mM for 2-[4-[3-(2-chloro-3,6-difluorophenoxy)propyl]benzyl]-N-cyclopropyl-N-(2,3-dichlorobenzyl)-3-(methylamino)propanamide (at pH 7.4 and 37°C); Homo sapiens [Chen 2010]
- 0.000002 mM for (2R,4S,5S,7S)-5-amino-4-hydroxy-7-[4-methoxy-3-(3-methoxypropoxy)benzyl]-2,8-dimethyl-N-(2-methyl-2-morpholin-4-ylpropyl)nonanamide (pH 7.2, 37°C, purified enzyme); Homo sapiens [Goeschke 2007]
- 0.000002 mM for (2R,4S,5S,7S)-5-amino-4-hydroxy-7-[4-methoxy-3-(3-methoxypropoxy)benzyl]-2,8-dimethyl-N-(2-morpholin-4-ylethyl)nonanamide (pH 7.2, 37°C, purified enzyme); Homo sapiens [Goeschke 2007]
- 0.000002 mM for (2R,4S,5S,7S)-5-amino-4-hydroxy-7-[4-methoxy-3-(3-methoxypropoxy)benzyl]-2,8-dimethyl-N-(2-thiomorpholin-4-ylethyl)nonanamide (pH 7.2, 37°C, purified enzyme); Homo sapiens [Goeschke 2007]
- 0.000002 mM for (2R,4S,5S,7S)-5-amino-4-hydroxy-7-[4-methoxy-3-(3-methoxypropoxy)benzyl]-2,8-dimethyl-N-(4-morpholin-4-yl-4-oxobutyl)nonanamide (pH 7.2, 37°C, purified enzyme); Homo sapiens [Goeschke 2007]
- 0.000002 mM for (2R,4S,5S,7S)-5-amino-4-hydroxy-7-[4-methoxy-3-(3-methoxypropoxy)benzyl]-2,8-dimethyl-N-[3-(3-methyl-1,2,4-oxadiazol-5-yl)propyl]nonanamide (pH 7.2, 37°C, purified enzyme); Homo sapiens [Goeschke 2007]
- 0.000002 mM for (2R,4S,5S,7S)-5-amino-4-hydroxy-7-[4-methoxy-3-(3-methoxypropoxy)benzyl]-N-(3-methoxypropyl)-2,8-dimethylnonanamide (pH 7.2, 37°C, plasma enzyme assay); Callithrix sp. [Goeschke 2007]
- 0.000002 mM for (2R,4S,5S,7S)-5-amino-4-hydroxy-N-(3-hydroxypropyl)-7-[4-methoxy-3-(3-methoxypropoxy)benzyl]-2,8-dimethylnonanamide (pH 7.2, 37°C, purified enzyme); Homo sapiens [Goeschke 2007]
- 0.000002 mM for (2R,4S,5S,7S)-5-amino-4-hydroxy-N-[4-[(2-methoxyethyl)amino]-4-oxobutyl]-7-[4-methoxy-3-(3-methoxypropoxy)benzyl]-2,8-dimethylnonanamide (pH 7.2, 37°C, purified enzyme); Homo sapiens [Goeschke 2007]
- 0.000002 mM for (2R,4S,5S,7S)-5-amino-N-(5-amino-5-oxopentyl)-4-hydroxy-7-[4-methoxy-3-(3-methoxypropoxy)benzyl]-2,8-dimethylnonanamide (pH 7.2, 37°C, purified enzyme); Homo sapiens [Goeschke 2007]
- 0.000002 mM for (2R,4S,5S,7S)-5-amino-N-(5-amino-5-oxopentyl)-4-hydroxy-7-[4-methoxy-3-(3-methoxypropoxy)benzyl]-2-methylnonanamide (pH and temperature not specified in the publication); Homo sapiens [Politi 2009]
- 0.000002 mM for (2R,4S,5S,7S)-5-amino-N-[2-(1,1-dioxidothiomorpholin-4-yl)ethyl]-4-hydroxy-7-[4-methoxy-3-(3-methoxypropoxy)benzyl]-2,8-dimethylnonanamide (pH 7.2, 37°C, purified enzyme); Homo sapiens [Goeschke 2007]
- 0.000002 mM for (2R,4S,5S,7S)-5-amino-N-[2-(dimethylsulfamoyl)ethyl]-4-hydroxy-7-[4-methoxy-3-(3-methoxypropoxy)benzyl]-2,8-dimethylnonanamide (pH 7.2, 37°C, purified enzyme); Homo sapiens [Goeschke 2007]
- 0.000002 mM for (2R,4S,5S,7S)-5-amino-N-[2-[(2R,6S)-2,6-dimethylmorpholin-4-yl]ethyl]-4-hydroxy-7-[4-methoxy-3-(3-methoxypropoxy)benzyl]-2,8-dimethylnonanamide (pH 7.2, 37°C, purified enzyme); Homo sapiens [Goeschke 2007]
- 0.000002 mM for (2R,4S,5S,7S)-5-amino-N-butyl-4-hydroxy-7-[4-methoxy-3-(3-methoxypropoxy)benzyl]-2-methylnonanamide (pH and temperature not specified in the publication); Homo sapiens [Politi 2009]
- 0.000002 mM for (2R,4S,5S,7S)-5-amino-N-butyl-4-hydroxy-7-[4-methoxy-3-(4-methoxybutoxy)benzyl]-2,8-dimethylnonanamide (pH 7.2, 37°C, purified enzyme); Homo sapiens [Goeschke 2007]
- 0.000002 mM for (2R,4S,5S,7S)-5-amino-N-butyl-4-hydroxy-7-[4-methoxy-3-(pentyloxy)benzyl]-2,8-dimethylnonanamide (pH 7.2, 37°C, plasma enzyme assay); Callithrix sp. [Goeschke 2007]
- 0.000002 mM for (2S,4S,5S,7S)-5-amino-N-(1-amino-3-hydroxy-1-oxopropan-2-yl)-4-hydroxy-7-[4-methoxy-3-(3-methoxypropoxy)benzyl]-2-(propan-2-yl)nonanamide (pH and temperature not specified in the publication); Homo sapiens [Politi 2009]
- 0.000002 mM for 4-[4-[3-(2-chloro-3,6-difluorophenoxy)propyl]phenyl]-N-cyclopropyl-N-(3-methoxy-2-methylbenzyl)-1,2,5,6-tetrahydropyridine-3-carboxamide (pH and temperature not specified in the publication); Homo sapiens [Remen 2009]
- 0.000002 mM for N-[(2S,3S,5R)-2-amino-6-(butylamino)-3-hydroxy-5-methyl-6-oxohexyl]-4-ethyl-3-(3-methoxypropoxy)-N-(propan-2-yl)benzamide (at pH 7.4, temperature not specified in the publication); Homo sapiens [Yamaguchi 2009]
- 0.000002 mM for N-[(2S,3S,5R)-2-amino-6-(butylamino)-3-hydroxy-5-methyl-6-oxohexyl]-4-methoxy-3-(3-methoxypropoxy)-N-(propan-2-yl)benzamide (at pH 7.4, temperature not specified in the publication); Homo sapiens [Yamaguchi 2009]
- 0.0000023 mM for SR 42128; Canis lupus familiaris [Bukhtiyarov 2007]
- 0.0000025 mM for (3R)-N-[(2S)-1-cyclohexyl-3-(methylamino)propan-2-yl]-3-[(1S)-1-hydroxy-5-methoxy-1-(3-methylphenyl)pentyl]piperidine-1-carboxamide (in 50 mM BES buffer, 150 mM NaCl, 0.25 mg/ml bovine serum albumin, pH 7.0, at 25°C); Homo sapiens [Tice 2009]
- 0.0000029 mM for N-(5-[[acetyl(methyl)amino]methyl]-2-chlorobenzyl)-3-amino-N-cyclopropyl-2-[4-[2-(2,6-dichloro-4-methylphenoxy)ethoxy]benzyl]propanamide (at pH 7.4 and 37°C); Homo sapiens [Chen 2010]
- 0.0000029 mM for YM-26365 (temperature not specified in the publication, at pH 7.4); Homo sapiens [Israili 2010]
- 0.000003 mM for (2R,4S,5S,7S)-5-amino-4-hydroxy-7-[4-methoxy-3-(3-methoxypropoxy)benzyl]-2,8-dimethyl-N-[3-(1H-tetrazol-5-yl)propyl]nonanamide (pH 7.2, 37°C, purified enzyme); Homo sapiens [Goeschke 2007]
- 0.000003 mM for (2R,4S,5S,7S)-5-amino-4-hydroxy-7-[4-methoxy-3-(3-methoxypropoxy)benzyl]-2,8-dimethyl-N-[4-(methylamino)-4-oxobutyl]nonanamide (pH 7.2, 37°C, purified enzyme); Homo sapiens [Goeschke 2007]
- 0.000003 mM for (2R,4S,5S,7S)-5-amino-4-hydroxy-7-[4-methoxy-3-(3-methoxypropoxy)benzyl]-2-methyl-N-[3-(1H-tetrazol-5-yl)propyl]nonanamide (pH and temperature not specified in the publication); Homo sapiens [Politi 2009]
- 0.000003 mM for (2R,4S,5S,7S)-5-amino-4-hydroxy-N-(3-hydroxypropyl)-7-[4-methoxy-3-(3-methoxypropoxy)benzyl]-2,8-dimethylnonanamide (pH 7.2, 37°C, plasma enzyme assay); Callithrix sp. [Goeschke 2007]
- 0.000003 mM for (2R,4S,5S,7S)-5-amino-N-(3-cyanopropyl)-4-hydroxy-7-[4-methoxy-3-(3-methoxypropoxy)benzyl]-2,8-dimethylnonanamide (pH 7.2, 37°C, plasma enzyme assay); Callithrix sp. [Goeschke 2007]
- 0.000003 mM for (2R,4S,5S,7S)-5-amino-N-butyl-7-[3-(2-ethoxyethoxy)-4-methoxybenzyl]-4-hydroxy-2,8-dimethylnonanamide (pH 7.2, 37°C, plasma enzyme assay); Callithrix sp. [Goeschke 2007]
- 0.000003 mM for (2R,4S,5S,7S)-5-amino-N-butyl-7-[3-(3-ethoxypropoxy)-4-methoxybenzyl]-4-hydroxy-2,8-dimethylnonanamide (pH 7.2, 37°C, purified enzyme); Homo sapiens [Goeschke 2007]
- 0.000003 mM for (2S,4S,5S,7S)-5-amino-N-(2-amino-2-oxoethyl)-4-hydroxy-7-[4-methoxy-3-(3-methoxypropoxy)benzyl]-2-(propan-2-yl)nonanamide (pH and temperature not specified in the publication); Homo sapiens [Politi 2009]
- 0.000003 mM for (3R)-N-[(2S)-1-cyclohexyl-3-(methylamino)propan-2-yl]-3-[(1S)-1-(3-fluorophenyl)-1-hydroxy-5-methoxypentyl]piperidine-1-carboxamide (in 50 mM BES buffer, 150 mM NaCl, 0.25 mg/ml bovine serum albumin, pH 7.0, at 25°C); Homo sapiens [Tice 2009]
- 0.000003 mM for 4-([(2R,4S,5S,7S)-5-amino-4-hydroxy-7-[4-methoxy-3-(3-methoxypropoxy)benzyl]-2,8-dimethylnonanoyl]amino)butanoic acid (pH 7.2, 37°C, purified enzyme); Homo sapiens [Goeschke 2007]
- 0.000003 mM for 4-([(2R,4S,5S,7S)-5-amino-4-hydroxy-7-[4-methoxy-3-(3-methoxypropoxy)benzyl]-2-methylnonanoyl]amino)butanoic acid (pH and temperature not specified in the publication); Homo sapiens [Politi 2009]
- 0.000003 mM for methyl (5-[[(2S,3S,5R)-2-amino-6-(butylamino)-3-hydroxy-5-methyl-6-oxohexyl](propan-2-yl)carbamoyl]-2-methoxybenzyl)carbamate (at pH 7.4, temperature not specified in the publication); Homo sapiens [Yamaguchi 2009]
- 0.000003 mM for methyl 4-([(2R,4S,5S,7S)-5-amino-4-hydroxy-7-[4-methoxy-3-(3-methoxypropoxy)benzyl]-2,8-dimethylnonanoyl]amino)butanoate (pH 7.2, 37°C, plasma enzyme assay); Callithrix sp. [Goeschke 2007]
- 0.0000033 mM for BW-175 (temperature not specified in the publication, at pH 7.4); Homo sapiens [Israili 2010]
- 0.0000035 mM for (3R)-N-[(2S)-1-cyclohexyl-3-(methylamino)propan-2-yl]-3-[(1S)-1-(2-fluoro-5-methylphenyl)-1-hydroxy-5-methoxypentyl]piperidine-1-carboxamide (in 50 mM BES buffer, 150 mM NaCl, 0.25 mg/ml bovine serum albumin, pH 7.0, at 25°C); Homo sapiens [Tice 2009]
- 0.000004 mM for (2R,4S,5S,7S)-5-amino-4-hydroxy-7-[4-methoxy-3-(3-methoxypropoxy)benzyl]-2,8-dimethyl-N-(2-methyl-2-morpholin-4-ylpropyl)nonanamide (pH 7.2, 37°C, plasma enzyme assay); Callithrix sp. [Goeschke 2007]
- 0.000004 mM for (2R,4S,5S,7S)-5-amino-4-hydroxy-7-[4-methoxy-3-(3-methoxypropoxy)benzyl]-2,8-dimethyl-N-(4-morpholin-4-yl-4-oxobutyl)nonanamide (pH 7.2, 37°C, plasma enzyme assay); Callithrix sp. [Goeschke 2007]
- 0.000004 mM for (2R,4S,5S,7S)-5-amino-4-hydroxy-N-[3-(1H-imidazol-4-yl)propyl]-7-[4-methoxy-3-(3-methoxypropoxy)benzyl]-2,8-dimethylnonanamide (pH 7.2, 37°C, purified enzyme); Homo sapiens [Goeschke 2007]
- 0.000004 mM for (2R,4S,5S,7S)-5-amino-N-[2-(ethylsulfonyl)ethyl]-4-hydroxy-7-[4-methoxy-3-(3-methoxypropoxy)benzyl]-2,8-dimethylnonanamide (pH 7.2, 37°C, purified enzyme); Homo sapiens [Goeschke 2007]
- 0.000004 mM for (2R,4S,5S,7S)-5-amino-N-butyl-4-hydroxy-7-[4-methoxy-3-(pentyloxy)benzyl]-2,8-dimethylnonanamide (pH 7.2, 37°C, purified enzyme); Homo sapiens [Goeschke 2007]
- 0.000004 mM for (2R,4S,5S,7S)-5-amino-N-butyl-4-hydroxy-7-[4-methoxy-3-(pentyloxy)benzyl]-2-methylnonanamide (pH and temperature not specified in the publication); Homo sapiens [Politi 2009]
- 0.000004 mM for (2R,4S,5S,7S)-5-amino-N-butyl-7-[3-(2-ethoxyethoxy)-4-methoxybenzyl]-4-hydroxy-2,8-dimethylnonanamide (pH 7.2, 37°C, purified enzyme); Homo sapiens [Goeschke 2007]
- 0.000004 mM for (2S,4S,5S,7S)-5-amino-N-(1-amino-1-oxopropan-2-yl)-4-hydroxy-7-[4-methoxy-3-(3-methoxypropoxy)benzyl]-2-(propan-2-yl)nonanamide (pH and temperature not specified in the publication); Homo sapiens [Politi 2009]
- 0.000004 mM for (3R)-3-[(R)-(3-chlorophenyl)(3-ethoxypropoxy)methyl]-N-[(2S)-1-cyclohexyl-3-(methylamino)propan-2-yl]piperidine-1-carboxamide (in 50 mM BES buffer, 150 mM NaCl, 0.25 mg/ml bovine serum albumin, pH 7.0, at 25°C); Homo sapiens [Tice 2009]
- 0.000004 mM for (3R)-N-[(2S)-1-cyclohexyl-3-(methylamino)propan-2-yl]-3-[(1S)-1-(2-fluorophenyl)-1-hydroxy-5-methoxypentyl]piperidine-1-carboxamide (in 50 mM BES buffer, 150 mM NaCl, 0.25 mg/ml bovine serum albumin, pH 7.0, at 25°C); Homo sapiens [Tice 2009]
- 0.000004 mM for ethyl N-[(2R,4S,5S,7S)-5-amino-4-hydroxy-7-[4-methoxy-3-(3-methoxypropoxy)benzyl]-2,8-dimethylnonanoyl]-beta-alaninate (pH 7.2, 37°C, purified enzyme); Homo sapiens [Goeschke 2007]
- 0.000004 mM for ethyl N-[(2R,4S,5S,7S)-5-amino-4-hydroxy-7-[4-methoxy-3-(3-methoxypropoxy)benzyl]-2-methylnonanoyl]-beta-alaninate (pH and temperature not specified in the publication); Homo sapiens [Politi 2009]
- 0.000004 mM for methyl [5-[(2S,4S,5S,7R)-4-amino-8-(butylamino)-5-hydroxy-7-methyl-2-(1-methylethyl)-8-oxooctyl]-2-methoxyphenoxy]acetate (pH 7.2, 37°C, purified enzyme); Homo sapiens [Goeschke 2007]
- 0.000005 mM for (2R,4S,5S,7S)-5-amino-4-hydroxy-7-[4-methoxy-3-(3-methoxypropoxy)benzyl]-N-[2-(4-methoxypiperidin-1-yl)ethyl]-2,8-dimethylnonanamide (pH 7.2, 37°C, purified enzyme); Homo sapiens [Goeschke 2007]
- 0.000005 mM for (2R,4S,5S,7S)-5-amino-N-butyl-4-hydroxy-7-[4-methoxy-3-(pyridin-4-ylmethoxy)benzyl]-2,8-dimethylnonanamide (pH 7.2, 37°C, plasma enzyme assay); Callithrix sp. [Goeschke 2007]
- 0.000005 mM for (2R,4S,5S,7S)-5-amino-N-butyl-4-hydroxy-7-[4-methoxy-3-(pyridin-4-ylmethoxy)benzyl]-2,8-dimethylnonanamide (pH 7.2, 37°C, purified enzyme); Homo sapiens [Goeschke 2007]
- 0.000005 mM for (2R,4S,5S,7S)-5-amino-N-butyl-7-[3-[2,2-dimethyl-3-(methylamino)-3-oxopropoxy]-4-methoxybenzyl]-4-hydroxy-2-methylnonanamide (pH and temperature not specified in the publication); Homo sapiens [Politi 2009]
- 0.000005 mM for CP-72,647 (temperature not specified in the publication, at pH 7.4); Homo sapiens [Israili 2010]
- 0.000005 mM for CP-81,282 (temperature not specified in the publication, at pH 7.4); Homo sapiens [Israili 2010]
- 0.0000055 mM for (3R)-N-[(2S)-1-amino-3-cyclohexylpropan-2-yl]-3-[(R)-(3-chlorophenyl)(3-ethoxypropoxy)methyl]piperidine-1-carboxamide (in 50 mM BES buffer, 150 mM NaCl, 0.25 mg/ml bovine serum albumin, pH 7.0, at 25°C); Homo sapiens [Tice 2009]
- 0.000006 mM for (2R,4S,5S,7S)-5-amino-N-[2-(tert-butylsulfonyl)ethyl]-4-hydroxy-7-[4-methoxy-3-(3-methoxypropoxy)benzyl]-2,8-dimethylnonanamide (pH 7.2, 37°C, purified enzyme); Homo sapiens [Goeschke 2007]
- 0.000006 mM for (2R,4S,5S,7S)-5-amino-N-butyl-4-hydroxy-7-[3-(3-hydroxypropoxy)-4-methoxybenzyl]-2,8-dimethylnonanamide (pH 7.2, 37°C, purified enzyme); Homo sapiens [Goeschke 2007]
- 0.000006 mM for (2R,4S,5S,7S)-5-amino-N-butyl-4-hydroxy-7-[3-(3-hydroxypropoxy)-4-methoxybenzyl]-2-methylnonanamide (pH and temperature not specified in the publication); Homo sapiens [Politi 2009]
- 0.000006 mM for (2S,4S,5S,7S)-5-amino-N-(4-amino-4-oxobutan-2-yl)-4-hydroxy-7-[4-methoxy-3-(3-methoxypropoxy)benzyl]-2-(propan-2-yl)nonanamide (pH and temperature not specified in the publication); Homo sapiens [Politi 2009]
- 0.000006 mM for (3R)-N-[(2S)-1-[(chloromethyl)amino]-3-cyclohexylpropan-2-yl]-3-[(1S)-1-(3-chlorophenyl)-1-hydroxy-5-methoxypentyl]piperidine-1-carboxamide (in 50 mM BES buffer, 150 mM NaCl, 0.25 mg/ml bovine serum albumin, pH 7.0, at 25°C); Homo sapiens [Tice 2009]
- 0.000006 mM for 4-([(2R,4S,5S,7S)-5-amino-4-hydroxy-7-[4-methoxy-3-(3-methoxypropoxy)benzyl]-2,8-dimethylnonanoyl]amino)butyl acetate (pH 7.2, 37°C, purified enzyme); Homo sapiens [Goeschke 2007]
- 0.000006 mM for 4-([(2R,4S,5S,7S)-5-amino-4-hydroxy-7-[4-methoxy-3-(3-methoxypropoxy)benzyl]-2-methylnonanoyl]amino)butyl acetate (pH and temperature not specified in the publication); Homo sapiens [Politi 2009]
- 0.000006 mM for methyl [5-[(2S,4S,5S,7R)-4-amino-8-(butylamino)-2-ethyl-5-hydroxy-7-methyl-8-oxooctyl]-2-tert-butylphenoxy]acetate (pH and temperature not specified in the publication); Homo sapiens [Politi 2009]
- 0.000006 mM for N-[(2S,3S,5R)-2-amino-6-(butylamino)-3-hydroxy-5-methyl-6-oxohexyl]-4-ethynyl-3-(3-methoxypropoxy)-N-(propan-2-yl)benzamide (at pH 7.4, temperature not specified in the publication); Homo sapiens [Yamaguchi 2009]
- 0.0000064 mM for (1S)-7-[4-[3-(2-chloro-3,6-difluorophenoxy)propyl]phenyl]-N-cyclopropyl-N-(2,3-dichlorobenzyl)-3-thia-9-azabicyclo[3.3.1]non-6-ene-6-carboxamide 3,3-dioxide (pH and temperature not specified in the publication); Homo sapiens [Remen 2009]
- 0.0000069 mM for GR 70982 (temperature not specified in the publication, at pH 7.4); Homo sapiens [Israili 2010]
- 0.000007 mM for (2R,4S,5S,7S)-5-amino-4-hydroxy-7-[4-methoxy-3-(3-methoxypropoxy)benzyl]-2,8-dimethyl-N-(2-morpholin-4-ylethyl)nonanamide (pH 7.2, 37°C, plasma enzyme assay); Callithrix sp. [Goeschke 2007]
- 0.000007 mM for (2R,4S,5S,7S)-5-amino-4-hydroxy-7-[4-methoxy-3-(3-methoxypropoxy)benzyl]-2,8-dimethyl-N-(3-morpholin-4-ylpropyl)nonanamide (pH 7.2, 37°C, plasma enzyme assay); Callithrix sp. [Goeschke 2007]
- 0.000007 mM for (2R,4S,5S,7S)-5-amino-4-hydroxy-7-[4-methoxy-3-(3-methoxypropoxy)benzyl]-2,8-dimethyl-N-[3-(1H-tetrazol-5-yl)propyl]nonanamide (pH 7.2, 37°C, plasma enzyme assay); Callithrix sp. [Goeschke 2007]
- 0.000007 mM for (2R,4S,5S,7S)-5-amino-4-hydroxy-N-[3-(1H-imidazol-4-yl)propyl]-7-[4-methoxy-3-(3-methoxypropoxy)benzyl]-2,8-dimethylnonanamide (pH 7.2, 37°C, plasma enzyme assay); Callithrix sp. [Goeschke 2007]
- 0.000007 mM for (2R,4S,5S,7S)-5-amino-N-(3-amino-3-oxopropyl)-4-hydroxy-7-[4-methoxy-3-(3-methoxypropoxy)benzyl]-2,8-dimethylnonanamide (pH 7.2, 37°C, purified enzyme); Homo sapiens [Goeschke 2007]
- 0.000007 mM for (2R,4S,5S,7S)-5-amino-N-(3-amino-3-oxopropyl)-4-hydroxy-7-[4-methoxy-3-(3-methoxypropoxy)benzyl]-2-methylnonanamide (pH and temperature not specified in the publication); Homo sapiens [Politi 2009]
- 0.000007 mM for (2S,4S,5S)-5-amino-N-(3-amino-2,2-dimethyl-3-oxopropyl)-4-hydroxy-6-[[4-methoxy-3-(3-methoxypropoxy)benzyl](propan-2-yl)amino]-2-(propan-2-yl)hexanamide (at pH 7.4, temperature not specified in the publication); Homo sapiens [Yamaguchi 2009]
- 0.000007 mM for (3R)-3-[(1S)-1-(2-chlorophenyl)-1-hydroxy-5-methoxypentyl]-N-[(2S)-1-cyclohexyl-3-(methylamino)propan-2-yl]piperidine-1-carboxamide (in 50 mM BES buffer, 150 mM NaCl, 0.25 mg/ml bovine serum albumin, pH 7.0, at 25°C); Homo sapiens [Tice 2009]
- 0.000007 mM for (3R)-N-[(2S)-1-cyclohexyl-3-(methylamino)propan-2-yl]-3-[(1S)-1-hydroxy-5-methoxy-1-[3-(trifluoromethyl)phenyl]pentyl]piperidine-1-carboxamide (in 50 mM BES buffer, 150 mM NaCl, 0.25 mg/ml bovine serum albumin, pH 7.0, at 25°C); Homo sapiens [Tice 2009]
- 0.000007 mM for (3R)-N-[(2S)-1-cyclohexyl-3-(methylamino)propan-2-yl]-3-[(1S)-1-hydroxy-5-methoxy-1-phenylpentyl]piperidine-1-carboxamide (in 50 mM BES buffer, 150 mM NaCl, 0.25 mg/ml bovine serum albumin, pH 7.0, at 25°C); Homo sapiens [Tice 2009]
- 0.0000071 mM for 6-(2,4-diamino-6-ethylpyrimidin-5-yl)-2-(3,5-difluorophenyl)-4-(3-methoxypropyl)-2-methyl-2H-1,4-benzoxazin-3(4H)-one; Homo sapiens [Sarver 2007]
- 0.0000073 mM for ES 6864 (temperature not specified in the publication, at pH 7.4); Homo sapiens [Israili 2010]
- 0.000008 mM for (2R,4S,5S,7S)-5-amino-4-hydroxy-7-[4-methoxy-3-(3-methoxypropoxy)benzyl]-2,8-dimethyl-N-(2-pyridin-2-ylethyl)nonanamide (pH 7.2, 37°C, purified enzyme); Homo sapiens [Goeschke 2007]
- 0.000008 mM for (2R,4S,5S,7S)-5-amino-4-hydroxy-7-[4-methoxy-3-(3-methoxypropoxy)benzyl]-2-methyl-N-[2-(pyridin-2-yl)ethyl]nonanamide (pH and temperature not specified in the publication); Homo sapiens [Politi 2009]
- 0.000008 mM for N-[(2S,3S,5R)-2-amino-6-(butylamino)-3-hydroxy-5-methyl-6-oxohexyl]-3-(3-methoxypropoxy)-4-methyl-N-(propan-2-yl)benzamide (at pH 7.4, temperature not specified in the publication); Homo sapiens [Yamaguchi 2009]
- 0.000008 mM for N-[(2S,3S,5R)-2-amino-6-(butylamino)-3-hydroxy-5-methyl-6-oxohexyl]-4-bromo-3-(3-methoxypropoxy)-N-(propan-2-yl)benzamide (at pH 7.4, temperature not specified in the publication); Homo sapiens [Yamaguchi 2009]
- 0.000009 mM for (2R,4S,5S,7S)-5-amino-N-(5-amino-5-oxopentyl)-4-hydroxy-7-[4-methoxy-3-(3-methoxypropoxy)benzyl]-2,8-dimethylnonanamide (pH 7.2, 37°C, plasma enzyme assay); Callithrix sp. [Goeschke 2007]
- 0.000009 mM for (2R,4S,5S,7S)-5-amino-N-[2-(dimethylsulfamoyl)ethyl]-4-hydroxy-7-[4-methoxy-3-(3-methoxypropoxy)benzyl]-2,8-dimethylnonanamide (pH 7.2, 37°C, plasma enzyme assay); Callithrix sp. [Goeschke 2007]
- 0.000009 mM for (2R,4S,5S,7S)-5-amino-N-butyl-7-[3-(3-ethoxypropoxy)-4-methoxybenzyl]-4-hydroxy-2,8-dimethylnonanamide (pH 7.2, 37°C, plasma enzyme assay); Callithrix sp. [Goeschke 2007]
- 0.000009 mM for (3R)-N-[(2S)-1-cyclohexyl-3-(methylamino)propan-2-yl]-3-[(1S)-1-(3-ethylphenyl)-1-hydroxy-5-methoxypentyl]piperidine-1-carboxamide (in 50 mM BES buffer, 150 mM NaCl, 0.25 mg/ml bovine serum albumin, pH 7.0, at 25°C); Homo sapiens [Tice 2009]
- 0.000009 mM for 4-([(2R,4S,5S,7S)-5-amino-4-hydroxy-7-[4-methoxy-3-(3-methoxypropoxy)benzyl]-2,8-dimethylnonanoyl]amino)butyl acetate (pH 7.2, 37°C, plasma enzyme assay); Callithrix sp. [Goeschke 2007]
- 0.00001 mM for (2R,4S,5S,7S)-5-amino-4-hydroxy-N-[(4-hydroxypiperidin-1-yl)methyl]-7-[4-methoxy-3-(3-methoxypropoxy)benzyl]-2-methylnonanamide (pH and temperature not specified in the publication); Homo sapiens [Politi 2009]
- 0.00001 mM for (2R,4S,5S,7S)-5-amino-4-hydroxy-N-[2-(4-hydroxypiperidin-1-yl)ethyl]-7-[4-methoxy-3-(3-methoxypropoxy)benzyl]-2,8-dimethylnonanamide (pH 7.2, 37°C, purified enzyme); Homo sapiens [Goeschke 2007]
- 0.00001 mM for (2R,4S,5S,7S)-5-amino-4-hydroxy-N-[4-[(2-methoxyethyl)amino]-4-oxobutyl]-7-[4-methoxy-3-(3-methoxypropoxy)benzyl]-2,8-dimethylnonanamide (pH 7.2, 37°C, plasma enzyme assay); Callithrix sp. [Goeschke 2007]
- 0.00001 mM for CP-81,198 (temperature not specified in the publication, at pH 7.4); Homo sapiens [Israili 2010]
- 0.00001 mM for H-141 (temperature not specified in the publication, at pH 7.4); Homo sapiens [Israili 2010]
- 0.000011 mM for (2R,4S,5S,7S)-5-amino-4-hydroxy-7-[4-methoxy-3-(3-methoxypropoxy)benzyl]-2,8-dimethyl-N-(3-morpholin-4-ylpropyl)nonanamide (pH 7.2, 37°C, purified enzyme); Homo sapiens [Goeschke 2007]
- 0.000011 mM for (2R,4S,5S,7S)-5-amino-4-hydroxy-7-[4-methoxy-3-(3-methoxypropoxy)benzyl]-2,8-dimethyl-N-[4-(methylamino)-4-oxobutyl]nonanamide (pH 7.2, 37°C, plasma enzyme assay); Callithrix sp. [Goeschke 2007]
- 0.000011 mM for (2R,4S,5S,7S)-5-amino-4-hydroxy-7-[4-methoxy-3-(3-methoxypropoxy)benzyl]-2-methyl-N-[3-(morpholin-4-yl)propyl]nonanamide (pH and temperature not specified in the publication); Homo sapiens [Politi 2009]
- 0.000011 mM for (2R,4S,5S,7S)-5-amino-N-(4-amino-4-oxobutyl)-4-hydroxy-7-[4-methoxy-3-(3-methoxypropoxy)benzyl]-2,8-dimethylnonanamide (pH 7.2, 37°C, plasma enzyme assay); Callithrix sp. [Goeschke 2007]
- 0.000011 mM for (2R,4S,5S,7S)-5-amino-N-[2-(1,1-dioxidothiomorpholin-4-yl)ethyl]-4-hydroxy-7-[4-methoxy-3-(3-methoxypropoxy)benzyl]-2,8-dimethylnonanamide (pH 7.2, 37°C, plasma enzyme assay); Callithrix sp. [Goeschke 2007]

References:
[Sarver 2007] Sarver, R.W.; Peevers, J.; Cody, W.L.; Ciske, F.L.; Dyer, J.; Emerson, S.D.; Hagadorn, J.C.; Holsworth, D.D.; Jalaie, M.; Kaufman, M.; Mastronardi, M.; McConnell, P.; Powell, N.A.; Quin, J.; Van Huis, C.A.; Zhang, E.; Mochalkin, I. Binding thermodynamics of substituted diaminopyrimidine renin inhibitors (2007), Anal. Biochem., 360, 30-40.
[Bukhtiyarov 2007] Bukhtiyarov, Y.; Zecher, M.; Panemangalore, R.; Wu, Z.; Bruno, J.G.; Yuan, J.; Xu, Z.; Dillard, L.W.; McGeehan, G.M.; Harrison, R.K.; Scott, B.B. Cloning, characterization and site-directed mutagenesis of canine renin (2007), J. Biochem., 142, 671-680.
[Goeschke 2007] Goeschke, R.; Stutz, S.; Rasetti, V.; Cohen, N.C.; Rahuel, J.; Rigollier, P.; Baum, H.P.; Forgiarini, P.; Schnell, C.R.; Wagner, T.; Gruetter, M.G.; Fuhrer, W.; Schilling, W.; Cumin, F.; Wood, J.M.; Maibaum, J. Novel 2,7-dialkyl-substituted 5(S)-amino-4(S)-hydroxy-8-phenyl-octanecarboxamide transition state peptidomimetics are potent and orally active inhibitors of human renin (2007), J. Med. Chem., 50, 4818-4831.
[Staessen 2006] Staessen, J.A.; Li, Y.; Richart, T. Oral renin inhibitors (2006), Lancet, 368, 1449-1456.
[Bezencon 2009] Bezencon, O.; Bur, D.; Weller, T.; Richard-Bildstein, S.; Remen, L.; Sifferlen, T.; Corminboeuf, O.; Grisostomi, C.; Boss, C.; Prade, L.; Delahaye, S.; Treiber, A.; Strickner, P.; Binkert, C.; Hess, P.; Steiner, B.; Fischli, W. Design and preparation of potent, nonpeptidic, bioavailable renin inhibitors (dagger) (2009), J. Med. Chem., 52, 3689-3702.
[Israili 2010] Israili, Z.H.; Velasco, M.; Bermudez, V. Direct renin inhibitors as antihypertensive agents (2010), Am. J. Ther., 17, 237-254.
[Tice 2009] Tice, C.M.; Xu, Z.; Yuan, J.; Simpson, R.D.; Cacatian, S.T.; Flaherty, P.T.; Zhao, W.; Guo, J.; Ishchenko, A.; Singh, S.B.; Wu, Z.; Scott, B.B.; Bukhtiyarov, Y.; Berbaum, J.; Mason, J.; Panemangalore, R.; Cappiello, M.G.; Mueller, D.; Harrison, R.K.; McGeehan, G.M.; Dillard, L.W.; Baldwin, J.J.; Claremon, D.A. Design and optimization of renin inhibitors: Orally bioavailable alkyl amines (2009), Bioorg. Med. Chem. Lett., 19, 3541-3545.
[Yamaguchi 2009] Yamaguchi, Y.; Menear, K.; Cohen, N.C.; Mah, R.; Cumin, F.; Schnell, C.; Wood, J.M.; Maibaum, J. The P1N-isopropyl motif bearing hydroxyethylene dipeptide isostere analogues of aliskiren are in vitro potent inhibitors of the human aspartyl protease renin (2009), Bioorg. Med. Chem. Lett., 19, 4863-4867.
[Remen 2009] Remen, L.; Bezencon, O.; Richard-Bildstein, S.; Bur, D.; Prade, L.; Corminboeuf, O.; Boss, C.; Grisostomi, C.; Sifferlen, T.; Strickner, P.; Hess, P.; Delahaye, S.; Treiber, A.; Weller, T.; Binkert, C.; Steiner, B.; Fischli, W. New classes of potent and bioavailable human renin inhibitors (2009), Bioorg. Med. Chem. Lett., 19, 6762-6765.
[Chen 2010] Chen, A.; Bayly, C.; Bezencon, O.; Richard-Bildstein, S.; Dube, D.; Dube, L.; Gagne, S.; Gallant, M.; Gaudreault, M.; Grimm, E.; Houle, R.; Lacombe, P.; Laliberte, S.; Levesque, J.F.; Liu, S.; MacDonald, D.; Mackay, B.; Martin, D.; McKay, D.; Powell, D.; Remen, L.; Soisson, S.; Toulmond, S. Design and optimization of a substituted amino propanamide series of renin inhibitors for the treatment of hypertension (2010), Bioorg. Med. Chem. Lett., 20, 2204-2209.
[Politi 2009] Politi, A.; Durdagi, S.; Moutevelis-Minakakis, P.; Kokotos, G.; Papadopoulos, M.G.; Mavromoustakos, T. Application of 3D QSAR CoMFA/CoMSIA and in silico docking studies on novel renin inhibitors against cardiovascular diseases (2009), Eur. J. Med. Chem., 44, 3703-3711.
[Danser 2010] Danser, A.H. The increase in renin during renin inhibition: does it result in harmful effects by the (pro)renin receptor? (2010), Hypertens. Res., 33, 4-10.